RHEA:66312: an alpha-mannosylinositol-1-phosphoceramide + H2O = a D-mannosyl-alpha-1->6-inositol-1-phosphate + an N-acyl-sphingoid base + H(+)

Participants:
- an alpha-mannosylinositol-1-phosphoceramide [Man-α-1→6-Ins-1-P-Cer(1−)]: CHEBI:166921; formula C16H27NO16PR2, charge -1; SMILES [1*]C(=O)N[C@@H](COP(=O)([O-])O[C@@H]1[C@H](O)[C@H](O)[C@@H](O)[C@H](O)[C@H]1O[C@H]1O[C@H](CO)[C@@H](O)[C@H](O)[C@@H]1O)[C@@H]([2*])O
- H2O [water]: CHEBI:15377; formula H2O, charge 0; SMILES O
- a D-mannosyl-alpha-1->6-inositol-1-phosphate [α-D-mannosyl-1→6-1D-myo-inositol 1-phosphate(2−)]: CHEBI:167051; formula C12H21O14P, charge -2; SMILES O=P([O-])([O-])O[C@@H]1[C@H](O)[C@H](O)[C@@H](O)[C@H](O)[C@H]1O[C@H]1O[C@H](CO)[C@@H](O)[C@H](O)[C@@H]1O
- an N-acyl-sphingoid base [N-acylsphingoid]: CHEBI:83273; formula C4H7NO3R2, charge 0; SMILES [1*][C@@H](O)[C@H](CO)NC([2*])=O
- H(+) [hydron]: CHEBI:15378; formula H, charge 1; SMILES [H+]
Reaction SMILES (left to right): [1*]C(=O)N[C@@H](COP(=O)([O-])O[C@@H]1[C@H](O)[C@H](O)[C@@H](O)[C@H](O)[C@H]1O[C@H]1O[C@H](CO)[C@@H](O)[C@H](O)[C@@H]1O)[C@@H]([2*])O.[H]O[H]>>O=P([O-])([O-])O[C@@H]1[C@H](O)[C@H](O)[C@@H](O)[C@H](O)[C@H]1O[C@H]1O[C@H](CO)[C@@H](O)[C@H](O)[C@@H]1O.[1*][C@@H](O)[C@H](CO)NC([2*])=O.[H+]
Status: approved, chemically balanced.
Specific form of: a mannosylinositol-1-phospho-N-acyl-sphingoid base + H2O = mannosylinositol-1-phosphate + an N-acyl-sphingoid base + H(+) (RHEA:55696)

Literature: PMID:11006294
